Pathway: AMP biosynthesis via salvage pathway
Organism: Neisseria gonorrhoeae (strain NCCP11945)

Class: Purine metabolism

Sub-pathway: AMP from ADP
Step 1 of 1: Adenylate kinase, gene adk (NGK_0562), UniProt B4RKA2, EC 2.7.4.3
  AMP + ATP = 2 ADP [RHEA:12973]
  Location: Cytoplasm
  Evidence for the pathway: by sequence model
